Complex: Rab11a-FIP3-DLIC-1 complex
Species: Homo sapiens
Database: CORUM
Functions: endosomal transport
Cell line: A-431 cells
Purification: far western blotting
Reference: PMID 20026645

Subunits (3):
- DYNC1LI1 (dynein cytoplasmic 1 light intermediate chain 1): Cytoplasmic dynein 1 light intermediate chain 1
- RAB11A (RAB11A, member RAS oncogene family): Ras-related protein Rab-11A
- IKBKG (inhibitor of nuclear factor kappa B kinase regulatory subunit gamma): NF-kappa-B essential modulator
